FAM219B (Homo sapiens): relations recorded in Comparative Toxicogenomics Database
Gene-to-gene relations here were derived automatically, often by joining two papers through a shared chemical. They need not mean that one gene acts on the other.

FAM219B has its expression controlled by INS [PMID 28628672]; NOG [PMID 27188386].
FAM219B is affected by 3-isobutyl-1-methyl-7H-xanthine [PMID 28628672]; Copper [PMID 20971185]; FR900359 [PMID 37730182]; benzo[a]pyrene [PMID 27901495]; bisphenol F [PMID 28628672]; butanal [PMID 26079696]; cadmium atom [PMID 35301059]; caffeine [PMID 35688186]; coumarin [PMID 35688186]; dexamethasone [PMID 28628672]; dorsomorphin [PMID 27188386]; indometacin [PMID 28628672]; nickel atom [PMID 25583101]; valproic acid [PMID 23179753, 24383497, 25979313, 26272509, 27188386, 28001369].